F-type ATPase
Class: transporter

Members:
1. F-type ATPase α subunit: ATP5F1A (ATP synthase F1 subunit alpha)
2. F-type ATPase β subunit: ATP5F1B (ATP synthase F1 subunit beta)
3. F-type ATPase γ subunit: ATP5F1C (ATP synthase F1 subunit gamma)
4. F-type ATPase δ subunit: ATP5F1D (ATP synthase F1 subunit delta)
5. F-type ATPase ε subunit: ATP5F1E (ATP synthase F1 subunit epsilon)
6. F-type ATPase A subunit: MT-ATP6 (mitochondrially encoded ATP synthase membrane subunit 6)
7. F-type ATPase B subunit: ATP5PB (ATP synthase peripheral stalk-membrane subunit b)
8. F-type ATPase C subunit: ATP5MC1|ATP5MC2|ATP5MC3 (ATP synthase membrane subunit c locus 1|ATP synthase membrane subunit c locus 2|ATP synthase membrane subunit c locus 3)
9. F-type ATPase D subunit: ATP5PD (ATP synthase peripheral stalk subunit d)
10. F-type ATPase E subunit: ATP5ME (ATP synthase membrane subunit e)
11. F-type ATPase F2 subunit: ATP5MF (ATP synthase membrane subunit f)
12. F-type ATPase F6 subunit: ATP5PF (ATP synthase peripheral stalk subunit F6)
13. F-type ATPase G2 subunit: ATP5MGL (ATP synthase membrane subunit g like)
14. F-type ATPase 8 subunit: MT-ATP8 (mitochondrially encoded ATP synthase membrane subunit 8)